Candidate Homo sapiens genes, from OCR of the figure and alias matching: IL1B, IL16, CDK9

Caption: Schematic representation of major molecular pathways.
Paper: Cyclin-Dependent Kinase 9 (CDK9) Inhibitor Atuveciclib Suppresses Intervertebral Disk Degeneration via the Inhibition of the NF-κB Signaling Pathway. Weiyu Ni, et al. Front Cell Dev Biol. 2020;8:579658. PMC7511812, F7
Pathway figure: Major molecular pathways
